beta-1,3-glucan
Homo sapiens, Comparative Toxicogenomics Database, MeSH C033363

Beta-1,3-glucan results in increased expression of mRNA:
- BCL2, NFKB2 (PMID 17690738)

Interactions in context:
- [Resveratrol co-treated with beta-1,3-glucan] results in increased expression of BCL2 mRNA (PMID 17690738)
- [Resveratrol co-treated with beta-1,3-glucan] results in increased expression of NFKB2 mRNA (PMID 17690738)
